Pathway figure: Schematic model of NFKB activation network
Paper: Sources of Cell-to-cell Variability in Canonical Nuclear Factor-κB (NF-κB) Signaling Pathway Inferred from Single Cell Dynamic Images. Mridul K. Kalita, et al. J Biol Chem. 2011 Oct 28;286(43):37741-37757. PMC3199517, F3
Candidate Homo sapiens genes, from OCR of the figure and alias matching: NFKB1, CHUK, GPR162, MPEG1, RELA, RELB, REL, NFKB2, IKBKE, TNFAIP3, IGKV1-27, ADRA1D, C5, ERCC8, CSH1, HSPA9, C4A, TCF3, PDHA1, DHTKD1, C1QA, C1QB, C1QC, C1R, C1S

Caption: Schematic model of NF-κB activation network. While in an inactivated state, NF-κB is located in the cytosol complexed with the inhibitory protein IκB proteins, represented here as the single IκBα species. Upon TNFα stimulation, IKK is activated, which catalyzes degradation of IκBα, releasing NF-κB. The activated free NF-κB is translocated into the nucleus, where it induces expression of downstream genes, such as A20 and IκBα (boldface lines, c1 and c1a). These two proteins act as negative feedback loops to turn off the NF-κB signaling (dotted lines and translation reactions, c4 and c4a). Experimentally shown in this study, a large amount of NF-κB does not translocate to the nucleus upon stimulation and acts as a reservoir of NF-κB. The exchange between the reservoir and translocable NF-κB is shown with dashed lines; however, their exact mechanism and rate kinetics (P1, P2) are yet to be determined and are assumed to be relatively slow relative to the overall NF-κB translocation kinetics. The total concentration of NF-κB is determined by quantitative Western blots in this study to be ∼0.12 μm. The initial translocation-competent fraction of NF-κB is represented by NF-κB·IκBα complex. See supplemental material for specific parameter values.
